Curated chemical-gene interactions, Comparative Toxicogenomics Database
Organism: Mus musculus

Interactions in context:
- the compound inhibits the reaction [[Lipids results in increased expression of PTGS2 protein] which results in increased chemical synthesis of Dinoprostone] (PMID 18081942)

Compound: 4-hydroxyphenylethanol (MeSH C011867)
